Curated chemical-gene interactions, Comparative Toxicogenomics Database
Organism: Homo sapiens

The compound results in increased activity of protein:
- CYP3A4 (PMID 9512926)

The compound results in increased expression of mRNA:
- CYP3A4 (PMID 10219967)

The compound affects the expression of protein:
- SELL (PMID 12147693)

Interactions in context:
- the compound inhibits the reaction [TNF protein results in increased expression of CCND1 protein] (PMID 15489888)
- the compound inhibits the reaction [TNF protein results in increased activity of CHUK protein] (PMID 15489888)
- NR3C1 protein promotes the reaction [the compound results in increased expression of CYP3A4 mRNA] (PMID 10219967)
- the compound inhibits the reaction [GSTP1 protein results in increased metabolism of 1-chloro-2,4-dinitrobenzene-glutathione conjugate] (PMID 23769903)
- the compound inhibits the reaction [TNF protein results in increased activity of NFKB1 protein] (PMID 15489888)
- the compound inhibits the reaction [TNF protein results in increased activity of [NFKB1 protein binds to RELA protein]] (PMID 15489888)
- the compound inhibits the reaction [TNF protein results in increased degradation of NFKBIA protein] (PMID 15489888)
- the compound inhibits the reaction [TNF protein results in increased expression of PTGS2 protein] (PMID 15489888)
- the compound inhibits the reaction [TNF protein results in increased activity of RELA protein] (PMID 15489888)
- the compound inhibits the reaction [SLC22A12 protein results in increased uptake of Uric Acid] (PMID 21272127)
- the compound inhibits the reaction [Lipopolysaccharides results in increased expression of TNF protein] (PMID 10328874)
- the compound inhibits the reaction [UGT1A1 protein results in increased glucuronidation of Diethylstilbestrol] (PMID 23126256)
- the compound inhibits the reaction [UGT1A3 protein results in increased glucuronidation of Diethylstilbestrol] (PMID 23126256)
- the compound inhibits the reaction [UGT1A8 protein results in increased glucuronidation of Diethylstilbestrol] (PMID 23126256)
- the compound inhibits the reaction [UGT1A8 protein results in increased glucuronidation of Hymecromone] (PMID 33290829)
- the compound inhibits the reaction [[UGT1A8 protein results in increased glucuronidation of Hymecromone] which results in increased chemical synthesis of 4-methylumbelliferyl glucuronide] (PMID 33290829)

Compound: Phenylbutazone (MeSH D010653)
